Automatic matches of the figure's words to Homo sapiens gene names (unchecked): SLIT2, ROBO4, GIT1, ROBO1, SRC, ARF6, VEGFA

Caption: (A) Slit2/Robo4 signaling inactivates Arf6 and inhibits SFK phosphorylation to antagonize VEGF-induced angiogenesis. (B) Robo1 and Robo4 competitively binds to Slit2 to affect the downstream PI3K/AKT pathway. (C) Slit2 binds to the Robo1-Robo4 heterodimer to modulate angiogenesis. (D) Robo4 transduces inhibitory Slit2 signals in the vasculature, while Robo1 inhibits proangiogenic cues under conditions favoring angiogenesis, tissue hyperplasia or pregnancy.
Paper: Regulatory mechanisms of Robo4 and their effects on angiogenesis. Chang Dai, et al. Biosci Rep. 2019 Jul 31;39(7):BSR20190513. PMC6620384, F1
Pathway figure: Regulatory mechanisms of Robo4 and their effects on angiogenesis
